MNXR119926: 20-dihydro-chaetoglobosin A oxidase

Reaction: 20-dihydro-chaetoglobosin A + a reduced flavin + O2 = chaetoglobosin A + an oxidized flavin + 2 H2O
Not balanced or not checked.
Compounds:
- 20-dihydro-chaetoglobosin A (MNXM1104975; metacycM:CPD-17432), C32H38N2O5, charge 0, SMILES C/C1=C\[C@@H](C)C/C=C/[C@H]2[C@@H]3O[C@]3(C)[C@@H](C)[C@H]3[C@H](CC4=CNC5=CC=CC=C45)NC(=O)[C@]32C(=O)/C=C/[C@H](O)[C@@H]1O
- a reduced flavin (MNXM728238; chebi:62787), C12H11N4O2*, charge 0, SMILES [*]N1C2=CC(C)=C(C)C=C2NC2=C1NC(=O)NC2=O
- O2 (MNXM735438; chebi:15379), O2, charge 0, SMILES O=O
- chaetoglobosin A (MNXM1363654; chebi:68798), C32H36N2O5, charge 0, SMILES C/C1=C\[C@@H](C)C/C=C/[C@H]2[C@@H]3O[C@]3(C)[C@@H](C)[C@H]3[C@H](CC4=CNC5=CC=CC=C45)NC(=O)[C@]32C(=O)/C=C/C(=O)[C@@H]1O
- an oxidized flavin (MNXM729100; chebi:60531), C12H8N4O2*, charge -1, SMILES [*]N1C2=CC(C)=C(C)C=C2N=C2C(=O)[N-]C(=O)N=C21
- H2O (WATER; mnx:WATER), H2O, charge 0, SMILES [H]O[H]
EC numbers: 1.14.19

The same reaction in each source database:
- MetaCyc RXN-16187 (20-dihydro-chaetoglobosin A oxidase): 20-dihydro-chaetoglobosin A + a reduced [NADPH-hemoprotein reductase] + dioxygen => chaetoglobosin A + an oxidized [NADPH-hemoprotein reductase] + 2 H2O
